MNXR200943: reaction in the MetaNetX namespace

Reaction: adenosine 3',5'-bisphosphate (MNXM1103458) + chenodeoxycholate 7-sulfate (MNXM1369616) + H(+) (MNXM1) = 3'-phosphoadenylyl sulfate (MNXM1104555) + chenodeoxycholate (MNXM727182)
Mass and charge balanced.
Compounds:
- adenosine 3',5'-bisphosphate (MNXM1103458; chebi:58343), C10H11N5O10P2, charge -4, SMILES NC1=NC=NC2=C1N=CN2[C@@H]1O[C@H](COP(=O)([O-])[O-])[C@@H](OP(=O)([O-])[O-])[C@H]1O
- chenodeoxycholate 7-sulfate (MNXM1369616; chebi:172395), C24H38O7S, charge -2, SMILES C[C@H](CCC(=O)[O-])[C@H]1CC[C@H]2[C@@H]3[C@H](OS(=O)(=O)[O-])C[C@@H]4C[C@H](O)CC[C@]4(C)[C@H]3CC[C@]12C
- H(+) (MNXM1; mnx:PROTON), H, charge 1, SMILES [H+]
- 3'-phosphoadenylyl sulfate (MNXM1104555; chebi:58339), C10H11N5O13P2S, charge -4, SMILES NC1=NC=NC2=C1N=CN2[C@@H]1O[C@H](COP(=O)([O-])OS(=O)(=O)[O-])[C@@H](OP(=O)([O-])[O-])[C@H]1O
- chenodeoxycholate (MNXM727182; chebi:36234), C24H39O4, charge -1, SMILES C[C@H](CCC(=O)[O-])[C@H]1CC[C@H]2[C@@H]3[C@H](O)C[C@@H]4C[C@H](O)CC[C@]4(C)[C@H]3CC[C@]12C

The same reaction in each source database:
- Rhea 67564: chenodeoxycholate + 3'-phosphoadenylyl sulfate = chenodeoxycholate 7-sulfate + adenosine 3',5'-bisphosphate + H(+)
